# Trpm6
Organism: Mus musculus
Protein name: Transient receptor potential cation channel subfamily M member 6

Ligands in cell-cell communication lists:
1. Calcium: listed by MEBOCOST; metabolite receptor; channel
2. Umod (Uromodulin): listed by ConnectomeDB2025; inferred from the human pair; PMID 30139743